Luteolin multi-pathway treatment of IBD
Luteolin in Inflammatory Bowel Disease and Colorectal Cancer: A Disease Continuum Perspective. Fang Liu, et al. Curr Issues Mol Biol. 2025 Feb;47(2). PMC11853781, F3

Luteolin multi-pathway treatment of IBD. (Luteolin exerts its therapeutic effects through four main pathways: (A) Regulation of immune cell differentiation—promoting Treg cell generation while inhibiting inflammatory Th1/Th17 cells and macrophage activation; (B) reduction in inflammatory response and ROS—decreasing inflammatory mediators (iNOS, TNF-α, IL-6) and activating antioxidant pathways (Nrf2/HO-1); (C) repair of intestinal mucosal barrier—enhancing tight junction proteins (ZO-1, Occludin) expression and promoting intestinal epithelial restoration through the SHP-1/STAT3 pathway); (D) regulation of gut microbiota—increasing beneficial bacteria (Lactobacillus, Bacteroides) and modulating microbiota composition

Candidate Homo sapiens genes, from OCR of the figure and alias matching: STAT3, IL10, KEAP1, CAT
